superpathway of fucose and rhamnose degradation

Organism: Escherichia coli K-12 MG1655
Source: EcoCyc 27.1

Identifier: FUC-RHAMCAT-PWY
Synonyms: fucose and rhamnose catabolism
Sub-pathways: L-lactaldehyde degradation (anaerobic); L-lactaldehyde degradation (aerobic); L-fucose degradation I; L-rhamnose degradation I
Linked pathways: glycerone phosphate -> glycolysis I (from glucose 6-phosphate); pyruvate -> pyruvate decarboxylation to acetyl CoA I; (S)-propane-1,2-diol -> secretion into environment; α-L-rhamnopyranose -> rhamnose/lyxose:H+ symporter; L-fucose -> L-fucose:H+ symporter
Evidence: experimental

Summary:
In E. coli, L-fucose and L-rhamnose are metabolized through parallel pathways. The pathways converge after their corresponding aldolase reactions yielding the same products: dihydoxy-acetone phosphate (which enters central metabolism directly via the glycolysis pathway) and L-lactaldehyde. Under aerobic conditions, L-lactaldehyde is oxidized in two steps to pyruvate, thereby channeling all the carbons from fucose or rhamnose into central metabolic pathways. Under anaerobic conditions, L-lactaldehyde is reduced to L-1,2-propanediol, which is secreted into the environment.

Review: Mayer, C. and W. Boos, Hexose/Pentose and Hexitol/Pentitol Metabolism. EcoSal Module 3.4.1

Steps:
[L-rhamnose degradation I]
1. α-L-rhamnopyranose => β-L-rhamnopyranose (EC 5.1.3.32; RXN0-5306)
   enzyme: L-rhamnose mutarotase, encoded by rhaM (b3901); evidence: experimental, PMID 15060078
2. β-L-rhamnopyranose <=> keto-L-rhamnulose (EC 5.3.1.14; RHAMNISOM-RXN)
   enzyme: L-rhamnose isomerase, encoded by rhaA (b3903); cofactors: Mn2+; inhibited by p-chloromercuribenzoate, EDTA, L-rhamnitol; Km β-L-rhamnopyranose 2000 µM; evidence: experimental, PMID 14243758, 2558952, 1650346, 5341476, 8564401. Note: The enzyme was first studied and purified from E. coli B [PMID 13416204, 14243758].
3. keto-L-rhamnulose => L-rhamnulofuranose (RXN-15356; spontaneous)
4. L-rhamnulofuranose + ATP => H+ + L-rhamnulose 1-phosphate + ADP (EC 2.7.1.5; RHAMNULOKIN-RXN)
   enzyme: rhamnulokinase, encoded by rhaB (b3904); cofactors: Mg2+; Km L-rhamnulofuranose 82 µM, ATP 110 µM; evidence: author statement, experimental, PMID 13416205, 14264882, 17568582, 5341476, 14243778. Note: Crude extracts were assayed from E. coli B [PMID 13416205]. The enzyme was partially purified from E. coli K40 [PMID 14264882] and B [PMID 14243778] and purified from an unidentified strain of E. coli.
5. L-rhamnulose 1-phosphate <=> (S)-lactaldehyde + glycerone phosphate (EC 4.1.2.19; RHAMNULPALDOL-RXN)
   enzyme: rhamnulose-1-phosphate aldolase, encoded by rhaD (b3902); cofactors: Zn2+, K+; inhibited by p-mercuribenzoate, Hg2+, 2,2'-dipyridyl, 8-hydroxyquinoline-5-sulfonic acid, o-phenanthroline (competitive), Li+ (competitive), EDTA, L-rhamnitol 1-phosphate (competitive); Km L-rhamnulose 1-phosphate 2000 µM, L-rhamnulose 1-phosphate 480 µM, keto-D-sorbose 1-phosphate 1800 µM, L-xylulose 1-phosphate 200 µM, (S)-lactaldehyde 6000 µM, glycerone phosphate 3000 µM, L-rhamnulose 1-phosphate 300 µM; kcat L-rhamnulose 1-phosphate 9.1 /s; evidence: experimental, PMID 14339000, 5341476, 4975916, 2558952, 7582972, 8774862, 12962479, 18085797. Note: The enzyme was first partially purified from E. coli B [PMID 14243785]. Other researchers used E. coli K40, a K12 derivative [PMID 14339000, 4975916].   At equilibrium, the reaction mixture contains approximately 75% L-rhamnulose-1-phosphate [PMID 4975916].
[L-fucose degradation I]
6. β-L-fucopyranose <=> α-L-fucopyranose (EC 5.1.3.29; RXN0-5298; spontaneous)
   enzyme: L-fucose mutarotase, encoded by fucU (b2804); Km α-L-fucopyranose 12500 µM; kcat β-L-fucopyranose 348 /s, α-L-fucopyranose 813 /s; evidence: experimental, PMID 15060078, 15281797, 19524593. Note: The Kcat/Km for the α and β forms was estimated to be 27,900 and 65,100 M^-1s^-1, respectively [PMID 15060078].
7. α-L-fucopyranose <=> L-fuculose (EC 5.3.1.25; FUCISOM-RXN)
   enzyme: L-fucose isomerase, encoded by fucI (b2802); cofactors: Mn2+; inhibited by Cd2+; Km α-L-fucopyranose 45000 µM; evidence: experimental, PMID 4928018, 4632320, 8564401. Note: An unpurified enzyme was fist characterized from an E. coli B strain. The reaction equilibrium was determined to be at approximately 11% fuculose. Borate shifts the equilibrium to 85% fuculose [PMID 13319278].
8. L-fuculose + ATP => H+ + L-fuculose 1-phosphate + ADP (EC 2.7.1.51; FUCULOKIN-RXN)
   enzyme: L-fuculokinase, encoded by fucK (b2803); cofactors: Mg2+; Km L-fuculose 190 µM, ATP 530 µM; evidence: experimental, PMID 4323967. Note: The enzyme was first partially purified from E. coli strain O-111 B4 [PMID 13905785].
9. L-fuculose 1-phosphate => (S)-lactaldehyde + glycerone phosphate (EC 4.1.2.17; FUCPALDOL-RXN)
   enzyme: L-fuculose-phosphate aldolase, encoded by fucA (b2800); cofactors: Zn2+; inhibited by phosphoglycolohydroxamate (competitive); Km L-fuculose 1-phosphate 2200 µM; evidence: experimental, PMID 4928018, 7582972, 10821675. Note: This enzyme was first purified from E. coli strain O-111 B4 [PMID 13898172].  The Ki for phosphoglycolohydroxamate is 3.1 µM.
[L-lactaldehyde degradation (anaerobic)]
10. (S)-lactaldehyde + NADH + H+ <=> (S)-propane-1,2-diol + NAD+ (EC 1.1.1.77; LACTALDREDUCT-RXN)
   enzyme: lactaldehyde reductase, encoded by fucO (b2799); cofactors: Fe2+; inhibited by Zn2+, (S)-propane-1,2-diol, pyridine 3-aldehyde adenine dinucleotide, 3-acetyl pyridine adenine dinucleotide; Km NAD+ 10 µM, (S)-propane-1,2-diol 1250 µM, (S)-lactaldehyde 35 µM; evidence: experimental, PMID 4306747, 40956, 7011418, 9851711, 15995211, 361712, 22731523, 20435762, 21685167. Note: The optimum pH for reduction of L-lactaldehyde is 6.5, and the optimum pH for dehydrogenation of L-1,2-propanediol is 9.5. At their respective optimum pH, the reduction reaction is approximately 4x faster than the dehydrogenation reaction [PMID 40956].  L-1,2-propanediol showed substrate inhibition of the dehydrogenation reaction at concentrations above 25 mM [PMID 40956].
[L-lactaldehyde degradation (aerobic)]
11. H2O + NAD+ + (S)-lactaldehyde => 2 H+ + NADH + (S)-lactate (EC 1.2.1.22; LACTALDDEHYDROG-RXN)
   enzyme: lactaldehyde dehydrogenase, encoded by aldA (b1415); activated by a sulfhydryl group; inhibited by Cu2+, NADH, iodoacetate, (S)-lactaldehyde; Km (S)-lactaldehyde 40 µM, NAD+ 120 µM; evidence: experimental, PMID 4310089, 6345530, 3308886, 3275622
12. an electron-transfer-related quinone + (S)-lactate [in] => an electron-transfer-related quinol + pyruvate [in] (EC 1.1.5; L-LACTDEHYDROGFMN-RXN; location: inner membrane (sensu Gram-negative Bacteria))
   enzyme: L-lactate dehydrogenase, encoded by lldD (b3605); cofactors: FMN; activated by a phospholipid; inhibited by 2-hydroxy-3-butynoate; Km (S)-lactate 120 µM; evidence: experimental, PMID 4595205, 18473, 342518, 8407843. Note: In the presence of various phospholipids, the Km of the enzyme for L-lactate increases, but the vmax increases as well [PMID 342518].  The physiological electron acceptor appears to be unknown. Enzyme assays were performed using the non-physiological electron acceptor MTT (3-(4,5-dimethylthiazolyl-2)-2,5-diphenyltetrazolium bromide) [PMID 18473, 342518].

Genes (11): rhaM, rhaA, rhaB, rhaD, fucU, fucI, fucK, fucA, fucO, aldA, lldD
